Organism: Salmonella typhimurium (strain LT2 / SGSC1412 / ATCC 700720)

Member: Glutarate 2-hydroxylase, gene glaH (STM2789), UniProt P0CL02, EC 1.14.11.64
  glutarate + 2-oxoglutarate + O2 => (S)-2-hydroxyglutarate + succinate + CO2 [RHEA:13821]
  Cofactors: Fe(2+)
  Function: Acts as an alpha-ketoglutarate-dependent dioxygenase catalyzing hydroxylation of glutarate (GA) to L-2-hydroxyglutarate (L2HG). Functions in a L-lysine degradation pathway that proceeds via cadaverine, glutarate and L-2-hydroxyglutarate.
  Evidence for the pathway: by sequence model
Member: Gamma-aminobutyraldehyde dehydrogenase, gene patD (STM1597), UniProt Q8ZPC9, EC 1.2.1.19, 1.2.1.-
  4-aminobutanal + NAD(+) + H2O => 4-aminobutanoate + NADH + 2 H(+) [RHEA:19105]
  5-aminopentanal + NAD(+) + H2O => 5-aminopentanoate + NADH + 2 H(+) [RHEA:61632]
  Evidence for the pathway: by sequence model

Pathway: Amino-acid degradation in Salmonella typhimurium (strain LT2 / SGSC1412 / ATCC 700720).
